EC 3.2.1.23: beta-galactosidase (BRENDA) (part 3 of 15)
Reaction: beta-D-galactopyranosyl-(1-4)-beta-D-galactopyranosyl-(1-6)-beta-D-galactopyranosyl-(1-3)-beta-D-galactopyranose + 3 H2O = 4 beta-D-galactopyranose

Schulein, M. Immunochemical identification of a thermostable beta-galactosidase from a Bacillus species (1980), Enzyme Eng., 5, 79-83.
Organisms: Bacillus sp. (in: Bacteria)
Subunits: monomer (1 * 120000, SDS-PAGE)
Molecular weight: 120000 Da (1 * 120000, SDS-PAGE)

Pastore, G.M.; Park, Y.K. Purification and characterization of beta-galactosidase from Scopulariopsis sp. (1980), J. Ferment. Technol., 58, 79-81.
Organisms: Scopulariopsis sp.
Substrates and products: o-nitrophenyl-beta-D-galactoside + H2O -> o-nitrophenol + beta-D-galactose; p-nitrophenyl-beta-D-galactoside + H2O -> p-nitrophenol + beta-D-galactose
Localisation: extracellular
Subunits: monomer (1 * 95000, SDS-PAGE)
Molecular weight: 95000 Da (gel filtration)
pH optimum: 3.6-5
pH range: 3.2-6.2 (pH 3.2: about 90% of maximal activity, pH 6.2: about 45% of maximal activity)
Temperature optimum: 65 °C
Temperature range: 35-80 °C (35°C: about 40% of maximal activity, 80°C: about 20% of maximal activity)

Widmer, F.; Leuba, J.L. beta-Galactosidase from Aspergillus niger. Separation and characterization of three multiple forms (1979), Eur. J. Biochem., 100, 559-567.
Organisms: Aspergillus niger
Substrates and products: lactose + H2O -> D-glucose + D-galactose; o-nitrophenyl-beta-D-galactoside + H2O -> o-nitrophenol + beta-D-galactose
KM: 2.35 mM for o-nitrophenyl-beta-D-galactoside (enzyme form 1); 2.36 mM for o-nitrophenyl-beta-D-galactoside (enzyme form 2); 2.38 mM for o-nitrophenyl-beta-D-galactoside (enzyme form 3); 85 mM for lactose (enzyme form 1); 105 mM for lactose (enzyme form 2); 125 mM for lactose (enzyme form 3)
Specific activity: 23.1 µmol/min/mg (enzyme form 1); 77.5 µmol/min/mg (enzyme form 2); 82.4 µmol/min/mg (enzyme form 3)
Post-translational modification: glycoprotein (enzyme form 1 contains 13.5% w/w neutral carbohydrate, enzyme form 2 contains 19.2% w/w neutral carbohydrate, enzyme form 3 contains 28.5% w/w neutral carbohydrate)
Molecular weight: 124000 Da (enzyme form 1, gel filtration); 150000 Da (enzyme form 2, gel filtration); 173000 Da (enzyme form 3, gel filtration)
pH optimum: 3 (enzyme form 1, 2 and 3, hydrolysis of lactose); 3.2 (enzyme form 3, hydrolysis of o-nitrophenyl-beta-D-galactoside)
Purification: 3 enzyme forms

Frank, J.F.; Somkuti, G.A. General properties of beta-galactosidase of Xanthomonas campestris (1979), Appl. Environ. Microbiol., 38, 554-556.
Organisms: Xanthomonas campestris
Substrates and products: lactose + H2O -> D-glucose + D-galactose
Inhibitors (-): D-galactal; D-galactose; EDTA (5 mM, 30% loss of activity); iodoacetamide (0.5 mM, complete inhibition); p-hydroxymercuribenzoate (5 mM, 20% inhibition); Zn2+ (20% inhibition by 2 mM, 46% inhibition by 10 mM)
Specific activity: 0.407 µmol/min/mg
pH optimum: 5.5-5.8
Temperature optimum: 32-37 °C
Purification: partial

Gatt, S. beta-Galactosidase from rat brain (1969), Methods Enzymol., 14, 156-161.
Organisms: Rattus norvegicus
Substrates and products: digalactosyl ceramide + H2O -> ?; lactose + H2O -> D-glucose + D-galactose; lactosyl ceramide + H2O -> ?; lactosyldiceramide -> ?; monosialoganglioside + H2O -> ?; o-nitrophenyl-beta-D-galactoside + H2O -> o-nitrophenol + beta-D-galactose; p-nitrophenyl-beta-D-galactoside + H2O -> p-nitrophenol + beta-D-galactose; tetrahexosyl ceramide + H2O -> ?; tetrahexosyldiceramide -> ?; trihexosyl ceramide + H2O -> ?
Activators (+): sodium cholate (required for hydrolysis of lipid substrates); taurocholate (required for hydrolysis of lipid substrates)
Inhibitors (-): ceramide (hydrolysis of lactosyl ceramide); D-galactono-1,4-lactone (hydrolysis of lactosyl ceramide and p-nitrophenyl galactoside); sphingosine (hydrolysis of lactosyl ceramide)
KM: 0.02 mM for lactosyldiceramide; 0.1 mM for tetrahexosyldiceramide; 0.3 mM for monosialoganglioside
Specific activity: 11.83 µmol/min/mg
Source tissue: brain
pH optimum: 3.1 (hydrolysis of p-nitrophenyl galactoside); 5 (hydrolysis of lactosyl ceramide)
Storage: -20°C, stable for at least 6 months

Stephens, R.; deBusk, G. beta-Galactosidases from Neurospora crassa (1975), Methods Enzymol., 42, 497-503.
Organisms: Neurospora crassa
Substrates and products: o-nitrophenyl-beta-D-galactoside + H2O -> o-nitrophenol + beta-D-galactose
KM: 0.45 mM for o-nitrophenyl-beta-D-galactoside (beta-D-galactoside galactohydrolase pH 4.2); 1.25 mM for o-nitrophenyl-beta-D-galactoside (beta-D-galactoside galactohydrolase pH 4.5)
Specific activity: 33.25 µmol/min/mg (beta-D-galactoside galactohydrolase pH 4.2)
Post-translational modification: glycoprotein (beta-D-galactoside galactohydrolase pH 4.2 contains 5% by weight of carbohydrate, 28 mol of covalently bound carbohydrate per mol of protein)
Molecular weight: 96000 Da (gel filtration); 156000 Da (beta-D-galactoside galactohydrolase pH 7.5, gel filtration)
pH optimum: 4.2 (beta-D-galactoside galactohydrolase pH 4.2); 4.5 (beta-D-galactoside galactohydrolase pH 4.5); 7.5 (beta-D-galactoside galactohydrolase pH 7.5)
Thermal stability: 52 °C (half-life of beta-D-galactoside galactohydrolase pH 4.2 is 28 min, half-life of the beta-D-galactoside galactohydrolase pH 4.5 is 45 min)
Storage: 4°C, beta-D-galactoside galactohydrolase pH 4.2, stable for 30 days
Purification: beta-D-galactoside galactohydrolase pH 4.2, beta-D-galactoside galactohydrolase pH 4.5, beta-D-galactoside galactohydrolase pH 7.5

Distler, J.J.; Jourdian, G.W. beta-Galactosidase from bovine testes (1978), Methods Enzymol., 50, 514-520.
Organisms: Bos taurus
Substrates and products: ceramide lacto-N-tetraose + H2O -> beta-D-galactose + ?; glycolipid GM1 ganglioside + H2O -> beta-D-galactose + ?; keratan sulfate + H2O -> beta-D-galactose + ?; lactosyl ceramide + H2O -> ?; o-nitrophenyl-beta-D-galactoside + H2O -> o-nitrophenol + beta-D-galactose; p-nitrophenyl alpha-L-arabinoside + H2O -> p-nitrophenol + alpha-L-arabinose; p-nitrophenyl-beta-D-galactoside + H2O -> p-nitrophenol + beta-D-galactose
Inhibitors (-): D-galactal; D-galactose; methyl beta-galactopyranoside
Source tissue: testis
Post-translational modification: glycoprotein (contains 0.00027 mM mannose per mg of protein and 0.00015 mM of glucosamine per mg of protein)
Subunits: monomer (1 * 68000, SDS-PAGE)
Molecular weight: 68000 Da (gel filtration)
pH optimum: 4.3
Storage: -20°C, 30% glycerol, stable

Kiyohara, T.; Terao, T.; Shioiri-Nakano, K.; Osawa, T. Purification and characterization of beta-N-acetylhexosaminidases and beta-galactosidase from Streptococcus 6646 K (1976), J. Biochem., 80, 9-17.
Organisms: Streptococcus sp., Streptococcus sp. 6646 K
Substrates and products: lactose + H2O -> D-glucose + D-galactose [Streptococcus sp., Streptococcus sp. 6646 K]; lactosyl ceramide + H2O -> ? [Streptococcus sp.]; methyl beta-D-galactohexaoside + H2O -> ? [Streptococcus sp., Streptococcus sp. 6646 K]; o-nitrophenyl-beta-D-galactoside + H2O -> o-nitrophenol + beta-D-galactose [Streptococcus sp., Streptococcus sp. 6646 K]; p-nitrophenyl-beta-D-galactoside + H2O -> p-nitrophenol + beta-D-galactose [Streptococcus sp., Streptococcus sp. 6646 K]; phenyl-beta-D-galactoside + H2O -> phenol + beta-D-galactose [Streptococcus sp., Streptococcus sp. 6646 K]
Metals and ions: Ca2+ (activates) [Streptococcus sp.]; Mg2+ (activates) [Streptococcus sp.]; Mn2+ (10 mM MnCl2, 2fold activation) [Streptococcus sp.]
Inhibitors (-): Cu2+ [Streptococcus sp.]; EDTA (1 mM, 80% loss of activity) [Streptococcus sp.]; Fe2+ [Streptococcus sp.]; Hg2+ [Streptococcus sp.]; Pb2+ [Streptococcus sp.]; Zn2+ [Streptococcus sp.]
KM: 2.17 mM for o-nitrophenyl-beta-D-galactoside [Streptococcus sp.]; 2.17 mM for p-nitrophenyl-beta-D-galactoside [Streptococcus sp.]; 4.26 mM for phenyl-beta-D-galactoside [Streptococcus sp.]; 5.88 mM for lactosyl ceramide [Streptococcus sp.]; 6.25 mM for lactose [Streptococcus sp.]
Thermal stability: 50 °C (pH 5.5, 0.1 M sodium acetate buffer, rapid inactivation above) [Streptococcus sp.]

Kiel, R.A.; Tanzer, J.M.; Woodiel, F.N. Identification, separation, and preliminary characterization of invertase and beta-galactosidase in Actinomyces viscosus (1977), Infect. Immun., 16, 81-87.
Organisms: Actinomyces viscosus
Substrates and products: lactose + H2O -> D-glucose + D-galactose
KM: 6 mM for lactose
Molecular weight: 420000 Da (gel filtration)
pH optimum: 6-6.5

Ikura, Y.; Horikoshi, K. beta-Galactosidase in alkalophilic Bacillus (1979), Agric. Biol. Chem., 43, 1359-1360.
Organisms: Bacillus sp. (in: Bacteria), Bacillus sp. (in: Bacteria) No. C-125
Protein: No. C-125 [Bacillus sp. (in: Bacteria), Bacillus sp. (in: Bacteria) No. C-125]
Substrates and products: lactose + H2O -> D-glucose + D-galactose [Bacillus sp. (in: Bacteria), Bacillus sp. (in: Bacteria) No. C-125]; o-nitrophenyl-beta-D-galactoside + H2O -> o-nitrophenol + beta-D-galactose [Bacillus sp. (in: Bacteria), Bacillus sp. (in: Bacteria) No. C-125]
Inhibitors (-): Ag2+ (0.1 mM, complete inactivation) [Bacillus sp. (in: Bacteria)]; Cu2+ (1 mM, 95% inhibition) [Bacillus sp. (in: Bacteria)]; D-galactose (10 mM, 60% loss of activity) [Bacillus sp. (in: Bacteria)]; D-glucose (10 mM, 15% inhibition) [Bacillus sp. (in: Bacteria)]; Fe2+ (1 mM, 38% inhibition) [Bacillus sp. (in: Bacteria)]; Hg2+ (0.1 mM, complete inactivation) [Bacillus sp. (in: Bacteria)]; melibiose (10 mM, 49% inhibition) [Bacillus sp. (in: Bacteria)]; Pb2+ (0.1 mM, complete inactivation) [Bacillus sp. (in: Bacteria)]; xylose (no inhibition) [Bacillus sp. (in: Bacteria)]; Zn2+ (1 mM, 90% loss of activity) [Bacillus sp. (in: Bacteria)]
KM: 9.26 mM for o-nitrophenyl-beta-D-galactoside (pH 7.6 enzyme) [Bacillus sp. (in: Bacteria)]; 9.35 mM for o-nitrophenyl-beta-D-galactoside (pH 10.2 enzyme) [Bacillus sp. (in: Bacteria)]; 48.8 mM for lactose (pH 10.2 enzyme) [Bacillus sp. (in: Bacteria)]; 50.5 mM for lactose (pH 7.6 enzyme) [Bacillus sp. (in: Bacteria)]
Localisation: spheroplast (97% of the total activity) [Bacillus sp. (in: Bacteria)]
Molecular weight: 185000 Da (gel filtration) [Bacillus sp. (in: Bacteria)]
pH optimum: 6.5 [Bacillus sp. (in: Bacteria)]
pH range: 5.5-7.5 (pH 5.5: about 60% of maximal activity, pH 7.5: about 65% of maximal activity) [Bacillus sp. (in: Bacteria)]
Temperature optimum: 45 °C [Bacillus sp. (in: Bacteria)]
Temperature range: 30-55 °C (30°C: about 45% of maximal activity, 55°C: about 25% of maximal activity) [Bacillus sp. (in: Bacteria)]
pH stability: 5.5-9 (27°C, 10 min, more than 85% of maximal activity) [Bacillus sp. (in: Bacteria)]
Thermal stability: 38 °C (pH 6.5, 10 min, stable up to) [Bacillus sp. (in: Bacteria)]; 55 °C (pH 6.5, 10 min, almost all of the activity is lost) [Bacillus sp. (in: Bacteria)]
Purification: enzyme from cells grown at pH 7.6 and enzyme from cells grown at pH 10.2 [Bacillus sp. (in: Bacteria)]

Watanabe, Y.; Kibesaki, Y.; Takenishi, S.; Sakai, K.; Tsujisaka, Y. Purification and properties of beta-galactosidase from Penicillium citrinum (1979), Agric. Biol. Chem., 43, 943-950.
Organisms: Ascospirella lutea, Aspergillus awamori, Aspergillus cellulosae, Aspergillus niger, Aspergillus oryzae, Fusarium oxysporum, Geotrichum candidum, Mucor javanicus, Mucor mucedo, Neurospora crassa, Penicillium chrysogenum, Penicillium citrinum, Penicillium cyclopium, Penicillium glabrum, Penicillium glaucum, Penicillium roqueforti, Penicillium toxidarium, Rhizopus acidus, Rhizopus arrhizus, Rhizopus formosciensis, Rhizopus microsporus var. chinensis, Rhizopus niveus, Rhizopus stolonifer, Trichoderma viride
Substrates and products: lactose + H2O -> D-glucose + D-galactose [Aspergillus niger, Aspergillus oryzae, Penicillium citrinum]; o-nitrophenyl-beta-D-galactoside + H2O -> o-nitrophenol + beta-D-galactose [Neurospora crassa, Aspergillus niger, Aspergillus oryzae, Penicillium citrinum]; p-nitrophenyl-beta-D-galactoside + H2O -> p-nitrophenol + beta-D-galactose [Aspergillus niger, Penicillium citrinum]; phenyl-beta-D-galactoside + H2O -> phenol + beta-D-galactose [Aspergillus oryzae, Penicillium citrinum]
Inhibitors (-): Cu2+ [Aspergillus oryzae]; Cu2+ (1 mM, 59% inhibition) [Penicillium citrinum]; Hg2+ [Aspergillus oryzae]; Hg2+ (1 mM, complete inhibition) [Penicillium citrinum]; no substrate inhibition and no product inhibition [Penicillium citrinum]
KM: 1.7 mM for o-nitrophenyl-beta-D-galactoside [Penicillium citrinum]; 1.7 mM for p-nitrophenyl-beta-D-galactoside [Penicillium citrinum]; 1.7 mM for phenyl-beta-D-galactoside [Penicillium citrinum]; 25 mM for lactose [Penicillium citrinum]
Specific activity: 98.1 µmol/min/mg [Penicillium citrinum]
Post-translational modification: glycoprotein [Neurospora crassa, Aspergillus niger]; glycoprotein (contains 5.8% carbohydrate) [Penicillium citrinum]
Subunits: dimer (2 * 60000, SDS-PAGE) [Penicillium citrinum]
Molecular weight: 60000 Da (2 * 60000, SDS-PAGE) [Penicillium citrinum]; 100000 Da (gel filtration) [Penicillium citrinum]; 110000 Da (equilibrium sedimentation) [Penicillium citrinum]
pH optimum: 4.5 [Neurospora crassa, Aspergillus oryzae]; 4.5 (at 40°C, 15 min) [Penicillium citrinum]
Temperature optimum: 50 °C (pH 4.5, 15 min) [Penicillium citrinum]
pH stability: 4.5-7 (40°C, 3 h, stable) [Penicillium citrinum]
Thermal stability: 40 °C [Aspergillus oryzae]; 40 °C (pH 5.6, 15 min, stable below) [Penicillium citrinum]

Holmes, E.W.; O'Brien, J.S. Purification and properties of acid beta-galactosidase from feline liver (1979), Biochemistry, 18, 952-958.
Organisms: Felis catus
Substrates and products: 4-methylumbelliferyl alpha-L-arabinoside + H2O -> 4-methylumbelliferone + alpha-L-arabinose; 4-methylumbelliferyl-beta-D-galactoside + H2O -> 4-methylumbelliferone + beta-D-galactose; asialofetuin + H2O -> beta-D-galactose + ?; glycolipid GM1 ganglioside + H2O -> beta-D-galactose + ?; transfer of galactose from p-nitrophenyl-beta-D-galactoside and ganglioside GM1 to various carbohydrate acceptors; o-nitrophenyl beta-D-fucoside + H2O -> o-nitrophenol + beta-D-fucose; p-nitrophenyl-beta-D-galactoside + H2O -> p-nitrophenol + beta-D-galactose
Metals and ions: Na+ (hydrolysis of 4-methylumbelliferyl-beta-D-galactoside is mildly stimulated by NaCl)
Inhibitors (-): Hg2+ (0.2 mM, complete inhibition)
KM: 0.14 mM for 4-methylumbelliferyl-beta-D-galactoside; 0.17 mM for ganglioside GM1; 0.62 mM for p-nitrophenyl-beta-D-galactoside; 1.5 mM for asialofetuin; 2.16 mM for 4-methylumbelliferyl-alpha-L-arabinoside; 56.9 mM for o-nitrophenyl beta-D-fucoside
Source tissue: liver
Subunits: dimer (2 * 62000, SDS-PAGE of reduced enzyme)
Molecular weight: 62000 Da (2 * 62000, SDS-PAGE of reduced enzyme); 115000 Da (sucrose density gradient centrifugation)
Storage: 4°C, protein concentration 1.2 mg/ml, stable for 8 months

Kuo, C.H.; Wells, W.W. beta-Galactosidase from rat mammary gland. Its purification, properties, and role in the biosynthesis of 6beta-O-D-galactopyranosyl myo-inositol (1978), J. Biol. Chem., 253, 3550-3556.
Organisms: Rattus norvegicus
Substrates and products: lactose + myo-inositol -> 6-beta-O-D-galactopyranosyl myo-inositol + ?; o-nitrophenyl-beta-D-galactoside + myo-inositol -> ? (transgalactosylation); p-nitrophenyl-beta-D-galactoside + H2O -> p-nitrophenol + beta-D-galactose; p-nitrophenyl-beta-D-galactoside + myo-inositol -> ? (transgalactosylation)
Metals and ions: Ba2+ (1 mM, minor stimulation); Ca2+ (1 mM, minor stimulation); Li+ (50 mM, minor stimulation); Mn2+ (1 mM, minor stimulation); Na+ (50 mM, minor stimulation)
Inhibitors (-): 1-D-galactosylamine (50 mM, 78% inhibition); Ag+ (1 mM, complete inhibition); D-galactono-1,4-lactone (50 mM, strong inhibition); D-galactose (50 mM, 81% inhibition); D-glucose (50 mM, 10% inhibition); Hg2+ (1 mM, complete inhibition); PCMB (1 mM, complete inhibition); phenyl-beta-D-thiogalactoside (43 mM, strong inhibition)
KM: 0.185 mM for p-nitrophenyl-beta-D-galactoside; 34 mM for lactose (transferase reaction, in presence of 400 mM myo-inositol, 1 mg/ml bovine serum albumin, 50 mM glycine/HCl, pH 3.0); 345 mM for myo-inositol (transferase reaction, in presence of 50 mM glycine/HCl buffer, pH 3.0, 80 mM lactose, 0.5 mg/ml alpha-lactalbumin); 380 mM for myo-inositol (transferase reaction, in absence of alpha-lactalbumin)
Specific activity: 0.644 µmol/min/mg; 1.8 µmol/min/mg
Source tissue: mammary gland
Molecular weight: 110000 Da (at pH 7.0, gel filtration); 200000 Da (at pH 5.0, gel filtration)
pH optimum: 2.7-3 (hydrolysis of p-nitrophenyl-beta-D-galactoside, in glycine/HCl buffer); 3.4 (hydrolysis of p-nitrophenyl-beta-D-galactoside, in sodium citrate buffer); 3.5
Storage: 4°C, pH 4.0, 50 mM sodium citrate buffer, stable for several months

Akasaki, M.; Suzuki, M.; Funakoshi, I.; Yamashina, I. Characterization of beta-galactosidase from a special strain of Aspergillus oryzae (1976), J. Biochem., 80, 1195-1200.
Organisms: Aspergillus oryzae
Protein: RT 102, FERM-P1680
Substrates and products: asialo alpha1-acid glycoprotein + H2O -> beta-D-galactose + ?; glycoasparagines + H2O -> galactose + ? (hydrolysis of beta-galactosyl linkages in urinary glycoasparagines); lactose + H2O -> D-glucose + D-galactose; o-nitrophenyl-beta-D-galactoside + H2O -> o-nitrophenol + beta-D-galactose; phenyl-alpha-D-galactoside + H2O -> phenol + alpha-D-galactose (14% of the activity with o-nitrophenyl-beta-D-galactoside); phenyl-beta-D-galactoside + H2O -> phenol + beta-D-galactose (11% of the activity with o-nitrophenyl-beta-D-galactoside)
pH stability: 4.5 (37°C, stable for several days)
Thermal stability: 37 °C (pH 4.5, stable for several days)
Stability: loss of activity on freezing
Storage: 4°C, stable for several months
Purification: partial

Goodman, R.E.; Pederson, D.M. beta-Galactosidase from Bacillus stearothermophilus (1976), Can. J. Microbiol., 22, 817-825.
Organisms: Geobacillus stearothermophilus
Natural substrates and products: constitutive enzyme
Substrates and products: lactose + H2O -> D-glucose + D-galactose; o-nitrophenyl-beta-D-galactoside + H2O -> o-nitrophenol + beta-D-galactose
Inhibitors (-): cellobiose (10 mM, 33% inhibition); Cu2+ (0.1 mM, 92% inhibition); D-galactose (10 mM, 71% inhibition, product inhibition); D-glucose (10 mM, 20% inhibition); Zn2+ (0.1 mM ZnCl2, 30% inhibition)
KM: 0.11 mM for lactose; 9.8 mM for o-nitrophenyl-beta-D-galactoside
Molecular weight: 215000 Da
pH optimum: 6-6.4 (hydrolysis of lactose and o-nitrophenyl-beta-D-galactoside)
Temperature optimum: 65 °C
Thermal stability: 50 °C (half-life: 20 days); 60 °C (10 min, more than 60% loss of activity, 18% loss of activity in presence of 4 mg/ml bovine serum albumin)
Purification: partial

Tanaka, Y.; Kagamiishi, A.; Kiuchi, A.; Horiuchi, T. Purification and properties of beta-galactosidase from Aspergillus oryzae (1975), J. Biochem., 77, 241-247.
Organisms: Aspergillus oryzae
Substrates and products: lactose + H2O -> D-glucose + D-galactose; o-nitrophenyl-beta-D-galactoside + H2O -> o-nitrophenol + beta-D-galactose
Inhibitors (-): Ag+; Cu2+; D-galactose (0.1 mM, slight inhibition of hydrolysis of o-nitrophenyl-beta-D-galactoside); Hg2+; maltose (0.1 mM, slight inhibition; of hydrolysis of o-nitrophenyl-beta-D-galactoside); N-bromosuccinimide; SDS
KM: 0.72 mM for o-nitrophenyl-beta-D-galactoside; 18 mM for lactose
Specific activity: 87.5 µmol/min/mg
Molecular weight: 105000 Da (gel filtration, sucrose density gradient centrifugation)
pH optimum: 4-9 (30°C, 1 h, stable); 4.5 (hydrolysis of o-nitrophenyl-beta-D-galactoside); 4.8 (hydrolysis of lactose)
pH range: 2.5-6 (pH 2.5: about 50% of maximal activity, pH 6.0: about 45% of maximal activity, hydrolysis of o-nitrophenyl-beta-D-galactoside); 3-6.5 (pH 3.0: about 45% of maximal activity, pH 6.5: about 40% of maximal activity, hydrolysis of lactose)
Temperature optimum: 46 °C
Temperature range: 20-60 °C (20°C: about 35% of maximal activity, 60°C: about 30% of maximal activity)
pH stability: 3.5 (30°C, 10 min, more than 60% loss of activity); 4.5 (40°C, 10 min, stable); 6 (40°C, 10 min, stable)
Thermal stability: 30 °C (1 h, pH 4.0-9.0, stable, more than 60% loss of activity after 10 min at pH 3.5); 40 °C (pH 4.5 or pH 6.0, 10 min, stable)
Storage: 2°C, stable for several months

Marchesi, S.L.; Steers, E.; Shifrin, S. Purification and characterization of the multiple forms of beta-galactosidase of Escherichia coli (1969), Biochim. Biophys. Acta, 181, 20-34.
Organisms: Escherichia coli
Purification: multiple forms
Renaturation: renaturation of the urea-denatured heavy isoenzymes results in the formation of tetramers but not the heavier forms

Comp, P.C.; Lester, G. Properties of an extracellular beta-galactosidase secreted by Neurospora crassa (1971), J. Bacteriol., 107, 162-167.
Organisms: Neurospora crassa, Neurospora crassa 74A
Localisation: extracellular [Neurospora crassa]; intracellular [Neurospora crassa]
Molecular weight: 92000 Da (gel filtration) [Neurospora crassa]; 106000 Da (sucrose density gradient centrifugation) [Neurospora crassa]

Uwajima, T.; Yagi, H.; Terada, O. Purification, crystallization and some properties of beta-galactosidase from Saccharomyces fragilis (1972), Agric. Biol. Chem., 36, 570-577.
Organisms: Saccharomyces fragilis, Saccharomyces fragilis KY5463
Substrates and products: lactose + H2O -> D-galactose + D-glucose [Saccharomyces fragilis, Saccharomyces fragilis KY5463]; o-nitrophenyl-beta-D-galactoside + H2O -> o-nitrophenol + beta-D-galactose [Saccharomyces fragilis, Saccharomyces fragilis KY5463]
Metals and ions: Co2+ (maximal activation at 0.1 mM) [Saccharomyces fragilis]; K+ (activates) [Saccharomyces fragilis]; Mg2+ (maximal activation at 1 mM) [Saccharomyces fragilis]; Mn2+ (maximal activation at 0.1 mM) [Saccharomyces fragilis]
Inhibitors (-): Ba2+ (0.1 mM Ba(OH)2, 12% inhibition) [Saccharomyces fragilis]; Cu2+ (0.01 mM, 36% inhibition) [Saccharomyces fragilis]; Hg2+ (0.01 4 mM CuSO4, 36% inhibition) [Saccharomyces fragilis]
KM: 4 mM for o-nitrophenyl-beta-D-galactoside [Saccharomyces fragilis]; 21 mM for lactose [Saccharomyces fragilis]
Specific activity: 90 µmol/min/mg [Saccharomyces fragilis]
Molecular weight: 203000 Da (sedimentation equilibrium method) [Saccharomyces fragilis]
pH optimum: 6.8 (hydrolysis of o-nitrophenyl-beta-D-galactoside) [Saccharomyces fragilis]
pH range: 5.5-7.5 (pH 5.5: about 30% of maximal activity, pH 7.5: about 50% of maximal activity) [Saccharomyces fragilis]
Thermal stability: 40 °C (10 min, stable up to) [Saccharomyces fragilis]

Hall, J.C.; Jacobetz, D.R.; LaMarche, M.D.; Kochins, J.G.; Tubbs, C.E. Purification, characterization, and expression of rat epididymal beta-D-galactosidase (1997), Biochem. Mol. Biol. Int., 42, 443-451.
Organisms: Rattus norvegicus
Substrates and products: p-nitrophenyl-beta-D-galactoside + H2O -> p-nitrophenol + beta-D-galactose
KM: 0.024 mM for p-nitrophenyl-beta-D-galactoside (enzyme from corpus region); 0.059 mM for p-nitrophenyl-beta-D-galactoside (enzyme from cauda region); 0.067 mM for p-nitrophenyl-beta-D-galactoside (enzyme from caput region)
Specific activity: 1.973 µmol/min/mg
Source tissue: epididymis (caput, corpus and cauda region)
Subunits: x * 50000, enzyme from corpus region, SDS-PAGE; x * 85000, enzyme from caput and cauda, SDS-PAGE
Molecular weight: 50000 Da (x * 50000, enzyme from corpus region, SDS-PAGE); 66000 Da (enzyme from corpus, pH 7.0, gel filtration); 85000 Da (x * 85000, enzyme from caput and cauda, SDS-PAGE); 89000 Da (enzyme from caput and cauda, pH 7.0, gel filtration); 220000 Da (enzyme from corpus region, at pH 4.5, gel filtration); 347000 Da (enzyme from caput and cauda region, at pH 4.5, gel filtration)

Tsumuraya, Y.; Mochizuki, N.; Hashimoto, Y.; Kovac, P. Purification of an exo-beta-(1->3)-D-galactanase of Irpex lacteus (Polyporus tulipiferae) and its action on arabinogalactan-proteins (1990), J. Biol. Chem., 265, 7207-7215.
Organisms: Irpex lacteus
Protein: i.e. Polyporus tulipiferae
Substrates and products: beta-(1->3)-D-galactan + H2O -> beta-D-galactose + ?; beta-1,3-galactobiose + H2O -> beta-D-galactose; beta-1,3-galactotriose + H2O -> ?; methyl beta-D-galactopentaoside + H2O -> ?; methyl beta-D-galactotetraoside + H2O -> ?; specifically hydrolyzes oligosaccharides and polymers of (1-3)-linked beta-D-galactopyranosyl residues. Hydrolysis of carbohydrate portion of acacia gum and radish arabinogalactan-proteins increases with their decreasing branching. The action pattern of the enzyme includes the capability of bypassing the branching points. The side chains carrying additional D-galactosyl group at the reducing termini are released as neutral (1-6)-linked beta-D-galactooligosaccharides and their acidic derivatives having a 4-O-methyl-beta-D-glucuronosyl residue as the nonreducing end-group
KM: 19.9 mM for beta(1->3)-galactotriose; 31.6 mM for beta-(1->3)-galactobiose
Post-translational modification: glycoprotein
Subunits: monomer (1 * 51000, denaturing PAGE)
Molecular weight: 42000 Da (gel filtration); 51000 Da (1 * 51000, denaturing PAGE)
pH optimum: 4.6 (hydrolysis of beta-(1,3)-D-galactan)
pH stability: 3.5-7.5 (4°C, 24 h, stable)
Thermal stability: 48 °C (pH 4.6, 10 min, stable up to); 60 °C (pH 4.6, 10 min, complete inactivation)

Ohtsu, N.; Motoshima, H.; Goto, K.; Tsukasaki, F.; Matsuzawa, H. Thermostable beta-galactosidase from an extreme thermophile, Thermus sp. A4: enzyme purification and characterization, and gene cloning and sequencing (1998), Biosci. Biotechnol. Biochem., 62, 1539-1545.
Organisms: Thermus sp., Thermus sp. A4
Substrates and products: lactose + H2O -> D-glucose + D-galactose [Thermus sp., Thermus sp. A4]; o-nitrophenyl-beta-D-galactoside + H2O -> o-nitrophenol + beta-D-galactose [Thermus sp., Thermus sp. A4]
Metals and ions: Co2+ (10 mM, activates) [Thermus sp.]; Mn2+ (10 mM, activates) [Thermus sp.]; Zn2+ (10 mM, activates) [Thermus sp.]
Activators (+): 2-mercaptoethanol [Thermus sp.]; Cys (activates) [Thermus sp.]; dithiothreitol (activates) [Thermus sp.]
Inhibitors (-): Cu2+ (10 mM, 32% inhibition) [Thermus sp.]; Fe2+ (10 mM, 16% inhibition) [Thermus sp.]; PCMB [Thermus sp.]; phenylmethylsulfonyl fluoride [Thermus sp.]
KM: 5.9 mM for o-nitrophenyl-beta-D-galactoside [Thermus sp.]; 19 mM for lactose [Thermus sp.]
kcat: 12.5 s-1 for lactose [Thermus sp.]; 66.7 s-1 for o-nitrophenyl-beta-D-galactoside [Thermus sp.]
Specific activity: 48.6 µmol/min/mg [Thermus sp.]
Subunits: x * 72741, calculation from nucleotide sequence [Thermus sp.]
Molecular weight: 72741 Da (x * 72741, calculation from nucleotide sequence) [Thermus sp.]
pH optimum: 6.5 [Thermus sp.]
pH stability: 5-8 (pH 5.0: about 30% of maximal activity, pH 8.5: about 50% of maximal activity) [Thermus sp.]
Thermal stability: 70 °C (20 h, stable) [Thermus sp.]; 85 °C (2 h, retains more than 75% of its activity) [Thermus sp.]; 90 °C (half-life: 1 h) [Thermus sp.]

Shaikh, S.A.; Khire, J.M.; Khan, K.M.I. Characterization of a thermostable extracellular beta-galactosidase from a thermophilic fungus Rhizomucor sp. (1999), Biochim. Biophys. Acta, 1472, 314-322.
Organisms: Rhizomucor sp.
Substrates and products: lactose + H2O -> D-glucose + D-galactose; o-nitrophenyl-beta-D-galactoside + H2O -> o-nitrophenol + beta-D-galactose; p-nitrophenyl-beta-D-galactoside + H2O -> p-nitrophenol + beta-D-galactose
Inhibitors (-): Cu2+; D-galactose; Hg2+; isopropyl thiogalactoside
KM: 0.66 mM for p-nitrophenyl beta-D-galactopyranoside; 1.32 mM for o-nitrophenyl-beta-D-galactoside; 50 mM for lactose
Specific activity: 200 µmol/min/mg
Localisation: extracellular
Post-translational modification: glycoprotein (contains 8% neutral sugar)
Subunits: dimer (2 * 120000, SDS-PAGE)
Molecular weight: 120000 Da (2 * 120000, SDS-PAGE); 250000 Da (gel filtration)
pH optimum: 4.5
Temperature optimum: 60 °C
pH stability: 3.5-7.5 (stable)
Thermal stability: 60 °C (4 h, stable); 70 °C (half-life: 150 min)
Application: nutrition (potential use of the enzyme in the hydrolysis of whey and of milk lactose)

Leparoux, S.; Padrines, M.; Placier, G.; Colas, B. Characterization of a strictly specific acid beta-galactosidase from Achatina achatina (1997), Biochim. Biophys. Acta, 1336, 522-532.
Organisms: Achatina achatina
Substrates and products: 2-nitrophenyl beta-D-galactoside + H2O -> 2-nitrophenol + beta-D-galactose; lactose + 2-phenylethanol -> ? (transgalactosylation); lactose + benzyloxycarbonyl-Hyp-methyl ester -> ? (transgalactosylation); lactose + benzyloxycarbonyl-Ser-methyl ester -> ? (transgalactosylation); lactose + benzyloxycarbonyl-Thr-methyl ester -> ? (transgalactosylation); cleaves beta1-4 linkage much faster than the beta1-3 and the beta1-6 linkage
KM: 3.4 mM for 2-nitrophenyl beta-D-galactoside; 6.7 mM for 2-nitrophenyl beta-D-galactoside; 30 mM for lactose
Specific activity: 10.2 µmol/min/mg
Source tissue: digestive juice
Post-translational modification: glycoprotein (contains 6% w/w carbohydrate, composed of rhamnose, fucose, xylose, mannose, galactose, glucose and N-acetylhexosamines)
Subunits: monomer (1 * 120000-125000, SDS-PAGE)
pH optimum: 3.2 (hydrolysis); 5 (transgalactosylation)
pH range: 4-6.5 (about 70% of maximal activity at pH 4.0 and at 6.5)
Application: analysis (enzyme can be used as a tool in the structural analysis of D-galactose-containing oligosaccharide chains, as well as for the synthesis of glycoconjugates)

Manzanares, P.; de Graaff, L.H.; Visser, J. Characterization of galactosidases from Aspergillus niger: purification of a novel alpha-galactosidase activity (1998), Enzyme Microb. Technol., 22, 383-390.
Organisms: Aspergillus niger
Substrates and products: lactose + H2O -> D-glucose + D-galactose; p-nitrophenyl-beta-D-galactoside + H2O -> p-nitrophenol + beta-D-galactose; pectic galactan + H2O -> ?
Specific activity: 33.3 µmol/min/mg
pH optimum: 4
Temperature optimum: 60-65 °C
pH stability: 3-5 (30°C, 20 h, stable)
Thermal stability: 55 °C (8 h, stable up to); 65 °C (4 h, 60% of the activity remains)

Tran, L.S.P.; Szabo, L.; Fueloep, L.; Orosz, L.; Sik, T.; Holczinger, A. Isolation of a beta-galactosidase-encoding gene from Bacillus licheniformis: purification and characterization of the recombinant enzyme expressed in Escherichia coli (1998), Curr. Microbiol., 37, 39-43.
Organisms: Bacillus licheniformis
Subunits: x * 80000, SDS-PAGE
Molecular weight: 80000 Da (x * 80000, SDS-PAGE)
pH optimum: 5.7
pH range: 5-7.5 (pH 5.0: about 65% of maximal activity, pH 7.5: about 50% of maximal activity)
Temperature optimum: 45 °C
Temperature range: 30-50 °C (30°C: about 55% of maximal activity, 50°C: about 90% of maximal activity)
Cloning: expression in Escherichia coli

Feliu, J.X.; Villaverde, A. Engineering of solvent-exposed loops in Escherichia coli beta-galactosidase (1998), FEBS Lett., 434, 23-27.
Organisms: Escherichia coli
KM: Km-values of chimeric enzymes
kcat: turnover numbers of chimeric galactosidases
Variants: a peptide of 27 amino acids, representing the G-H loop amino acid sequence of foot-and mouth disease virus VP1 protein is inserted into different sites of protein lACZ, a pseudo-wild-type beta-galactosidase lacking the 8 N-terminal amino acids

Ohtsuka, K.; Tanoh, A.; Ozawa, O.; Kanematsu, T.; Uchida, T.; Shinke, R. Purification and properties of a beta-galactosidase with high galactosyl transfer activity from Cryptococcus laurentii OKN-4 (1990), J. Ferment. Bioeng., 70, 301-307.
Organisms: Papiliotrema laurentii, Papiliotrema laurentii OKN-4
Substrates and products: cellobiose + H2O -> 2 D-glucose [Papiliotrema laurentii, Papiliotrema laurentii OKN-4]; lactitol + H2O -> D-galactose + D-glucitol [Papiliotrema laurentii]; lactose -> ? (transgalactosylation; product: O-beta-D-galactopyranosyl-(1, 4)-o-beta-D-galactopyranosyl-(1, 4)-D-glucopyranose + lactose + galactodisaccharides + galactotrisaccharides + galactotetrasaccharides) [Papiliotrema laurentii]; lactose + H2O -> D-glucose + D-galactose [Papiliotrema laurentii, Papiliotrema laurentii OKN-4]; lactulose + H2O -> D-galactose + D-fructose [Papiliotrema laurentii, Papiliotrema laurentii OKN-4]; o-nitrophenyl-beta-D-galactoside + H2O -> o-nitrophenol + beta-D-galactose [Papiliotrema laurentii, Papiliotrema laurentii OKN-4]; p-nitrophenyl-beta-D-galactoside + H2O -> p-nitrophenol + beta-D-galactose [Papiliotrema laurentii, Papiliotrema laurentii OKN-4]
Inhibitors (-): 2-mercaptoethanol [Papiliotrema laurentii]; Ag+ [Papiliotrema laurentii]; D-glucose [Papiliotrema laurentii]; Hg2+ [Papiliotrema laurentii]; maltose [Papiliotrema laurentii]; maltotriose [Papiliotrema laurentii]
KM: 11.4 mM for lactose [Papiliotrema laurentii]; 18.2 mM for o-nitrophenyl-beta-D-galactoside [Papiliotrema laurentii]
Specific activity: 12.3 µmol/min/mg [Papiliotrema laurentii]
Localisation: cell wall [Papiliotrema laurentii]
Subunits: dimer (2 * 100000, SDS-PAGE) [Papiliotrema laurentii]
Molecular weight: 100000 Da (2 * 100000, SDS-PAGE) [Papiliotrema laurentii]; 200000 Da (gel filtration) [Papiliotrema laurentii]
pH optimum: 4.3 [Papiliotrema laurentii]
pH range: 2.3-6 (pH 2.3: about 30% of maximal activity, pH 6.0: about 50% of maximal activity) [Papiliotrema laurentii]
Temperature optimum: 60 °C [Papiliotrema laurentii]
Temperature range: 40-65 °C (40°C: about 30% of maximal activity, 65°C: about 15% of maximal activity) [Papiliotrema laurentii]
pH stability: 2.9-9.3 (30°C, 60 min, stable) [Papiliotrema laurentii]
Thermal stability: 58 °C (10 min, stable up to) [Papiliotrema laurentii]; 65 °C (10 min, complete loss of activity) [Papiliotrema laurentii]